Protein transport protein Sec31A (gene SEC31A, UniProt O94979, HMDBP07990, locus 4q21.22); also called ABP125, ABP130, SEC31-like protein 1, SEC31-related protein A, Web1-like protein

Organism: Homo sapiens
Location: Cytoplasm; Peripheral membrane protein; Peripheral membrane protein; Cytoplasmic vesicle; Endoplasmic reticulum membrane; Cytoplasmic side; COPII-coated vesicle membrane
General function: Transcription
Specific function: Component of the coat protein complex II (COPII) which promotes the formation of transport vesicles from the endoplasmic reticulum (ER). The coat has two main functions, the physical deformation of the endoplasmic reticulum membrane into vesicles and the selection of cargo molecules
Domains: WD40 (PF00400)

Associated metabolites:
Calcium; Guanosine triphosphate

References:
PMID 14702039, PMID 15489334, PMID 18669648, PMID 17081983, PMID 17974005, PMID 10048485, PMID 16161041, PMID 16957052, PMID 10788476, PMID 10574704, PMID 17196169